Pathway: lipoprotein biosynthesis (diacylglyceryl transfer)
Organism: Vibrio cholerae serotype O1 (strain ATCC 39541 / Classical Ogawa 395 / O395)

Class: Protein modification

Member: Phosphatidylglycerol--prolipoprotein diacylglyceryl transferase, gene lgt (VC0395_A0206), UniProt A5F8Y5, EC 2.5.1.145
  L-cysteinyl-[prolipoprotein] + a 1,2-diacyl-sn-glycero-3-phospho-(1'-sn-glycerol) = an S-1,2-diacyl-sn-glyceryl-L-cysteinyl-[prolipoprotein] + sn-glycerol 1-phosphate + H(+) [RHEA:56712]
  Location: Cell inner membrane; Multi-pass membrane protein
  Function: Catalyzes the transfer of the diacylglyceryl group from phosphatidylglycerol to the sulfhydryl group of the N-terminal cysteine of a prolipoprotein, the first step in the formation of mature lipoproteins.
  Evidence for the pathway: by sequence model
